Organism: Homo sapiens
Source: HGNC, functional category of intercellular communication
Parent category: ecm

Members (8):
- EFEMP1, EFEMP2, FBLN1, FBLN2, FBLN5, FBLN7, HMCN1, HMCN2

Category: fibulin